Pathway: adenosylcobalamin biosynthesis
Organism: Alkalilimnicola ehrlichii (strain ATCC BAA-1101 / DSM 17681 / MLHE-1)

Class: Cofactor biosynthesis

Sub-pathway: adenosylcobalamin from cob(II)yrinate a,c-diamide
Step 7 of 7: Adenosylcobinamide-GDP ribazoletransferase, gene cobS (Mlg_2816), UniProt Q0A4T1, EC 2.7.8.26
  alpha-ribazole + adenosylcob(III)inamide-GDP = adenosylcob(III)alamin + GMP + H(+) [RHEA:16049]
  alpha-ribazole 5'-phosphate + adenosylcob(III)inamide-GDP = adenosylcob(III)alamin 5'-phosphate + GMP + H(+) [RHEA:23560]
  Cofactors: Mg(2+)
  Location: Cell inner membrane; Multi-pass membrane protein
  Evidence for the pathway: by sequence model

Sub-pathway: precorrin-2 from uroporphyrinogen III
Step 1 of 1: Siroheme synthase, gene cysG (Mlg_1679), UniProt Q0A812, EC 2.1.1.107, 1.3.1.76, 4.99.1.4
  uroporphyrinogen III + 2 S-adenosyl-L-methionine = precorrin-2 + 2 S-adenosyl-L-homocysteine + H(+) [RHEA:32459]
  precorrin-2 + NAD(+) = sirohydrochlorin + NADH + 2 H(+) [RHEA:15613]
  siroheme + 2 H(+) = sirohydrochlorin + Fe(2+) [RHEA:24360]
  Evidence for the pathway: by sequence model

Sub-pathway: sirohydrochlorin from precorrin-2
Step 1 of 1: Siroheme synthase, gene cysG (Mlg_1679), UniProt Q0A812, EC 2.1.1.107, 1.3.1.76, 4.99.1.4
  uroporphyrinogen III + 2 S-adenosyl-L-methionine = precorrin-2 + 2 S-adenosyl-L-homocysteine + H(+) [RHEA:32459]
  precorrin-2 + NAD(+) = sirohydrochlorin + NADH + 2 H(+) [RHEA:15613]
  siroheme + 2 H(+) = sirohydrochlorin + Fe(2+) [RHEA:24360]
  Evidence for the pathway: by sequence model
